Gpx2 (MGI:MGI:106609)
GO-CAM causal activity model. Organism: Mus musculus.

Annotated activities:
- Gpx2 has glutathione peroxidase activity; occurs in colon [PMID 11518697]
- Gpx2 has glutathione peroxidase activity; occurs in ileum [PMID 11518697, PMID 12751789]
- Gpx2 has glutathione peroxidase activity; occurs in jejunum [PMID 11518697]
- Gpx2 has glutathione peroxidase activity [PMID 9637305]
- Gpx2 acts causally upstream of or within negative regulation of inflammatory response to antigenic stimulus [PMID 12751789]
- Gpx2 acts causally upstream of or within response to symbiotic bacterium [PMID 12751789]
- Gpx2 acts causally upstream of or within biological process involved in interaction with symbiont [PMID 12751789]
- Gpx2 acts causally upstream of or within temperature homeostasis [PMID 11518697]
Other statements:
- Gpx2 (located in cytosol) [PMID 9315306]